Automatic matches of the figure's words to Homo sapiens gene names (unchecked): BAX, ELF2, ATF6, TRAF2, WFS1, ATF4, ATG13, ATG14, ATG12, ATG7, ATG10, ATG3

Caption: (Panel A) ER stress signaling pathway. Blue denotes differentially expressed genes in ER stress signaling pathways. (Panel B) Autophagy pathway. Blue denotes differentially expressed genes in autophagy pathways.
Paper: Global gene expression profile of cerebral ischemia-reperfusion injury in rat MCAO model. Chunmei Wang, et al. Oncotarget. 2017 Sep 26;8(43):74607-74622. PMC5650366, F8
Pathway figure: Global gene expression profile of cerebral ischemia-reperfusion injury in rat MCAO model
